MNXR161765: Phospholipid: diacylglycerol acyltransferase (14:0/14:0/16:1(9Z))

Reaction: Triacylglycerol (14:0/14:0/16:1(9Z)) + a 1-acyl-sn-glycero-3-phosphoethanolamine (n-C16:1) = 1,2 ditetradecanoylglycerol + Phosphatidylethanolamine (dihexadec-9enoyl, n-C16:1)
Not balanced or not checked.
Compounds:
- Triacylglycerol (14:0/14:0/16:1(9Z)) (MNXM1094158; biggM:tag1401401619Z)
- a 1-acyl-sn-glycero-3-phosphoethanolamine (n-C16:1) (MNXM6601; metacycM:CPD0-2151), C21H42NO7P, charge 0, SMILES CCCCCCCCC=CCCCCCC(=O)OC[C@@H](O)COP(=O)([O-])OCC[NH3+]
- 1,2 ditetradecanoylglycerol (MNXM2902; chebi:83320), C31H60O5, charge 0, SMILES CCCCCCCCCCCCCC(=O)OCC(CO)OC(=O)CCCCCCCCCCCCC
- Phosphatidylethanolamine (dihexadec-9enoyl, n-C16:1) (MNXM739592; biggM:pe161), C37H70NO8P, charge 0, SMILES CCCCCCC=CCCCCCCCC(=O)OCC(COP(=O)([O-])OCC[NH3+])OC(=O)CCCCCCCC=CCCCCCC

The same reaction in each source database:
- BiGG PLDAGAT_MYRS_MYRS_HDE_PE_11_c (Phospholipid: diacylglycerol acyltransferase (14:0/14:0/16:1(9Z))): 1-Acyl-sn-glycero-3-phosphoethanolamine (n-C16:1) + Triacylglycerol (14:0/14:0/16:1(9Z)) = 1,2-Diacyl-sn-glycerol (ditetradecanoyl, n-C14:0) + Phosphatidylethanolamine (dihexadec-9enoyl, n-C16:1)
